Kinetic measurements of one enzymatic reaction
Homo sapiens: Hexosyltransferases (EC 2.4.1). Source: Oligosaccharide specificity of normal human hepatocyte alpha 1-3 fucosyltransferase (PMID 8323955).
  forward direction; tissue hepatocyte; pH 7.5, 37 °C; concentration(3'-bisialyl biantennary N-glycan) 5e-05 to 0.002 M, Km(3'-bisialyl biantennary N-glycan) 0.00038 M, concentration(GDP-L-fucose) 2.7e-05 M

Reaction: GDP-L-fucose + 3'-bisialyl biantennary N-glycan <-> GDP + alpha-1,3-fucosylated 3'-bisialyl biantennary N-glycan (SABIO-RK)